Organism: Oryctolagus cuniculus (Rabbit)

Member: Cytosolic phospholipase A2, gene PLA2G4A, UniProt Q9TT38, EC 3.1.1.4, 3.1.1.5
  a 1,2-diacyl-sn-glycero-3-phosphocholine + H2O => a 1-acyl-sn-glycero-3-phosphocholine + a fatty acid + H(+) [RHEA:15801]
  a 1-O-alkyl-2-acyl-sn-glycero-3-phosphocholine + H2O => a 1-O-alkyl-sn-glycero-3-phosphocholine + a fatty acid + H(+) [RHEA:36231]
  a 1-acyl-sn-glycero-3-phosphocholine + H2O => sn-glycerol 3-phosphocholine + a fatty acid + H(+) [RHEA:15177]
  1-hexadecanoyl-2-(5Z,8Z,11Z,14Z-eicosatetraenoyl)-sn-glycero-3-phosphocholine + H2O => 1-hexadecanoyl-sn-glycero-3-phosphocholine + (5Z,8Z,11Z,14Z)-eicosatetraenoate + H(+) [RHEA:40427]
  1,2-di-(5Z,8Z,11Z,14Z-eicosatetraenoyl)-sn-glycero-3-phosphocholine + H2O => 1-(5Z,8Z,11Z,14Z-eicosatetraenoyl)-sn-glycero-3-phosphocholine + (5Z,8Z,11Z,14Z)-eicosatetraenoate + H(+) [RHEA:41075]
  1-octadecanoyl-2-(5Z,8Z,11Z,14Z-eicosatetraenoyl)-sn-glycero-3-phosphocholine + H2O => 1-octadecanoyl-sn-glycero-3-phosphocholine + (5Z,8Z,11Z,14Z)-eicosatetraenoate + H(+) [RHEA:40519]
  1-hexadecanoyl-2-(9Z,12Z-octadecadienoyl)-sn-glycero-3-phosphocholine + H2O => (9Z,12Z)-octadecadienoate + 1-hexadecanoyl-sn-glycero-3-phosphocholine + H(+) [RHEA:40811]
  1-octadecanoyl-2-(9Z,12Z,15Z-octadecatrienoyl)-sn-glycero-3-phosphocholine + H2O => (9Z,12Z,15Z)-octadecatrienoate + 1-octadecanoyl-sn-glycero-3-phosphocholine + H(+) [RHEA:41307]
  1-(5Z,8Z,11Z,14Z-eicosatetraenoyl)-2-hexadecanoyl-sn-glycero-3-phosphocholine + H2O => 1-(5Z,8Z,11Z,14Z-eicosatetraenoyl)-sn-glycero-3-phosphocholine + hexadecanoate + H(+) [RHEA:41071]
  1-O-hexadecyl-2-(5Z,8Z,11Z,14Z)-eicosatetraenoyl-sn-glycero-3-phosphocholine + H2O => 1-O-hexadecyl-sn-glycero-3-phosphocholine + (5Z,8Z,11Z,14Z)-eicosatetraenoate + H(+) [RHEA:41067]
  1,2-di-(9Z-octadecenoyl)-sn-glycero-3-phospho-(1'-sn-glycerol) + H2O => 1-(9Z-octadecenoyl)-sn-glycero-3-phospho-(1'-sn-glycerol) + (9Z)-octadecenoate + H(+) [RHEA:41123]
  1-octadecanoyl-2-(5Z,8Z,11Z,14Z-eicosatetraenoyl)-sn-glycero-3-phosphate + H2O => 1-octadecanoyl-sn-glycero-3-phosphate + (5Z,8Z,11Z,14Z)-eicosatetraenoate + H(+) [RHEA:40451]
  1-hexadecanoyl-sn-glycero-3-phosphocholine + H2O => sn-glycerol 3-phosphocholine + hexadecanoate + H(+) [RHEA:40435]
  2-(prostaglandin E2)-sn-glycero-3-phosphoethanolamine + H2O => sn-glycero-3-phosphoethanolamine + prostaglandin E2 + H(+) [RHEA:53704]
  2-[(15S)-hydroxy-(5Z,8Z,11Z,13E)-eicosatetraenoyl]-sn-glycero-3-phosphocholine + H2O => (15S)-hydroxy-(5Z,8Z,11Z,13E)-eicosatetraenoate + sn-glycerol 3-phosphocholine + H(+) [RHEA:53700]
  2-[(15R)-hydroxy-(5Z,8Z,11Z,13E)-eicosatetraenoyl]-sn-glycero-3-phosphocholine + H2O => (15R)-hydroxy-(5Z,8Z,11Z,13E)-eicosatetraenoate + sn-glycerol 3-phosphocholine + H(+) [RHEA:53696]
  2-(prostaglandin E2)-sn-glycero-3-phosphocholine + H2O => prostaglandin E2 + sn-glycerol 3-phosphocholine + H(+) [RHEA:53692]
  2-[(11R)-hydroxy-(5Z,8Z,12E,14Z)-eicosatetraenoyl]-sn-glycero-3-phosphocholine + H2O => (11R)-hydroxy-(5Z,8Z,12E,14Z)-eicosatetraenoate + sn-glycerol 3-phosphocholine + H(+) [RHEA:53688]
  1-(5Z,8Z,11Z,14Z-eicosatetraenoyl)-2-O-hexadecyl-sn-glycero-3-phosphocholine + H2O => 2-O-hexadecyl-sn-glycero-3-phosphocholine + (5Z,8Z,11Z,14Z)-eicosatetraenoate + H(+) [RHEA:41271]
  1-octadecanoyl-2-(5Z,8Z,11Z,14Z-eicosatetraenoyl)-sn-glycero-3-phosphocholine + glycerol => 1-(5Z,8Z,11Z,14Z-eicosatetraenoyl)-glycerol + 1-octadecanoyl-sn-glycero-3-phosphocholine [RHEA:41099]
  1-octadecanoyl-2-(9Z,12Z,15Z-octadecatrienoyl)-sn-glycero-3-phosphocholine + glycerol => 1-(9Z,12Z,15Z-octadecatrienoyl)-glycerol + 1-octadecanoyl-sn-glycero-3-phosphocholine [RHEA:41087]
  Regulation: Activated by cytosolic calcium, which is necessary for binding to membrane lipids. Activated by phosphorylation in response to mitogenic stimuli.
  Location: Cytoplasm. Golgi apparatus membrane. Nucleus envelope
  Function: Has primarily calcium-dependent phospholipase and lysophospholipase activities, with a major role in membrane lipid remodeling and biosynthesis of lipid mediators of the inflammatory response (By similarity). Plays an important role in embryo implantation and parturition through its ability to trigger prostanoid production (By similarity). Preferentially hydrolyzes the ester bond of the fatty acyl group attached at sn-2 position of phospholipids (phospholipase A2 activity). Selectively hydrolyzes sn-2 arachidonoyl group from membrane phospholipids, providing the precursor for eicosanoid biosynthesis via the cyclooxygenase pathway. In an alternative pathway of eicosanoid biosynthesis, hydrolyzes sn-2 fatty acyl chain of eicosanoid lysophospholipids to release free bioactive eicosanoids. Hydrolyzes the ester bond of the fatty acyl group attached at sn-1 position of phospholipids (phospholipase A1 activity) only if an ether linkage rather than an ester linkage is present at the sn-2 position. This hydrolysis is not stereospecific. Has calcium-independent phospholipase A2 and lysophospholipase activities in the presence of phosphoinositides. Has O-acyltransferase activity. Catalyzes the transfer of fatty acyl chains from phospholipids to a primary hydroxyl group of glycerol (sn-1 or sn-3), potentially contributing to monoacylglycerol synthesis (By similarity).
  Evidence for the pathway: by similarity
Member: Prostaglandin E synthase 3, gene PTGES3, UniProt G1TGF1, EC 5.3.99.3
  prostaglandin H2 = prostaglandin E2 [RHEA:12893]
  Location: Cytoplasm
  Function: Cytosolic prostaglandin synthase that catalyzes the oxidoreduction of prostaglandin endoperoxide H2 (PGH2) to prostaglandin E2 (PGE2). Molecular chaperone that localizes to genomic response elements in a hormone-dependent manner and disrupts receptor-mediated transcriptional activation, by promoting disassembly of transcriptional regulatory complexes. Facilitates HIF alpha proteins hydroxylation via interaction with EGLN1/PHD2, leading to recruit EGLN1/PHD2 to the HSP90 pathway.
  Evidence for the pathway: by similarity
Member: Prostaglandin G/H synthase 1, gene PTGS1, UniProt O97554, EC 1.14.99.1
  (5Z,8Z,11Z,14Z)-eicosatetraenoate + AH2 + 2 O2 => prostaglandin H2 + A + H2O [RHEA:23728]
  (5Z,8Z,11Z,14Z)-eicosatetraenoate + 2 O2 => prostaglandin G2 [RHEA:42596]
  prostaglandin G2 + AH2 => prostaglandin H2 + A + H2O [RHEA:42600]
  (9Z,12Z)-octadecadienoate + AH2 + O2 => (9R)-hydroxy-(10E,12Z)-octadecadienoate + A + H2O [RHEA:75447]
  (9Z,12Z)-octadecadienoate + AH2 + O2 => (9S)-hydroxy-(10E,12Z)-octadecadienoate + A + H2O [RHEA:75459]
  (9Z,12Z)-octadecadienoate + AH2 + O2 => (13S)-hydroxy-(9Z,11E)-octadecadienoate + A + H2O [RHEA:75451]
  (9Z,12Z)-octadecadienoate + AH2 + O2 => (13R)-hydroxy-(9Z,11E)-octadecadienoate + A + H2O [RHEA:75455]
  Cofactors: heme b
  Regulation: The cyclooxygenase activity is inhibited by nonsteroidal anti-inflammatory drugs (NSAIDs) including ibuprofen, flurbiprofen, ketoprofen, naproxen, flurbiprofen, anirolac, fenclofenac and diclofenac.
  Location: Microsome membrane; Peripheral membrane protein. Endoplasmic reticulum membrane; Peripheral membrane protein
  Function: Dual cyclooxygenase and peroxidase that plays an important role in the biosynthesis pathway of prostanoids, a class of C20 oxylipins mainly derived from arachidonate ((5Z,8Z,11Z,14Z)-eicosatetraenoate, AA, C20:4(n-6)), with a particular role in the inflammatory response. The cyclooxygenase activity oxygenates AA to the hydroperoxy endoperoxide prostaglandin G2 (PGG2), and the peroxidase activity reduces PGG2 to the hydroxy endoperoxide prostaglandin H2 (PGH2), the precursor of all 2-series prostaglandins and thromboxanes. This complex transformation is initiated by abstraction of hydrogen at carbon 13 (with S-stereochemistry), followed by insertion of molecular O2 to form the endoperoxide bridge between carbon 9 and 11 that defines prostaglandins. The insertion of a second molecule of O2 (bis-oxygenase activity) yields a hydroperoxy group in PGG2 that is then reduced to PGH2 by two electrons. Involved in the constitutive production of prostanoids in particular in the stomach and platelets. In gastric epithelial cells, it is a key step in the generation of prostaglandins, such as prostaglandin E2 (PGE2), which plays an important role in cytoprotection. In platelets, it is involved in the generation of thromboxane A2 (TXA2), which promotes platelet activation and aggregation, vasoconstriction and proliferation of vascular smooth muscle cells. Can also use linoleate (LA, (9Z,12Z)-octadecadienoate, C18:2(n-6)) as substrate and produce hydroxyoctadecadienoates (HODEs) in a regio- and stereospecific manner, being (9R)-HODE ((9R)-hydroxy-(10E,12Z)-octadecadienoate) and (13S)-HODE ((13S)-hydroxy-(9Z,11E)-octadecadienoate) its major products.
  Evidence for the pathway: by similarity
Member: Prostaglandin G/H synthase 2, gene PTGS2, UniProt O02768, EC 1.14.99.1
  (5Z,8Z,11Z,14Z)-eicosatetraenoate + AH2 + 2 O2 => prostaglandin H2 + A + H2O [RHEA:23728]
  (5Z,8Z,11Z,14Z)-eicosatetraenoate + 2 O2 => prostaglandin G2 [RHEA:42596]
  prostaglandin G2 + AH2 => prostaglandin H2 + A + H2O [RHEA:42600]
  (5Z,8Z,11Z,14Z,17Z)-eicosapentaenoate + 2 O2 => prostaglandin G3 [RHEA:50444]
  prostaglandin G3 + AH2 => prostaglandin H3 + A + H2O [RHEA:50448]
  (8Z,11Z,14Z)-eicosatrienoate + 2 O2 => prostaglandin G1 [RHEA:50424]
  prostaglandin G1 + AH2 => prostaglandin H1 + A + H2O [RHEA:50432]
  2-(5Z,8Z,11Z,14Z)-eicosatetraenoyl-sn-glycero-3-phosphoethanolamine + 2 O2 => 2-(prostaglandin G2)-sn-glycero-3-phosphoethanolamine [RHEA:54204]
  2-(prostaglandin G2)-sn-glycero-3-phosphoethanolamine + AH2 => 2-(prostaglandin H2)-sn-glycero-3-phosphoethanolamine + A + H2O [RHEA:54208]
  2-(5Z,8Z,11Z,14Z)-eicosatetraenoyl-sn-glycero-3-phosphocholine + 2 O2 => 2-(prostaglandin G2)-sn-glycero-3-phosphocholine [RHEA:54212]
  2-(prostaglandin G2)-sn-glycero-3-phosphocholine + AH2 => 2-(prostaglandin H2)-sn-glycero-3-phosphocholine + A + H2O [RHEA:54216]
  (15S)-hydroperoxy-(5Z,8Z,11Z,13E)-eicosatetraenoate + AH2 => (15S)-hydroxy-(5Z,8Z,11Z,13E)-eicosatetraenoate + A + H2O [RHEA:48856]
  2-(5Z,8Z,11Z,14Z)-eicosatetraenoyl-sn-glycero-3-phosphocholine + AH2 + O2 => 2-[(15S)-hydroxy-(5Z,8Z,11Z,13E)-eicosatetraenoyl]-sn-glycero-3-phosphocholine + A + H2O [RHEA:53684]
  2-(5Z,8Z,11Z,14Z)-eicosatetraenoyl-sn-glycero-3-phosphocholine + AH2 + O2 => 2-[(15R)-hydroxy-(5Z,8Z,11Z,13E)-eicosatetraenoyl]-sn-glycero-3-phosphocholine + A + H2O [RHEA:53680]
  2-(5Z,8Z,11Z,14Z)-eicosatetraenoyl-sn-glycero-3-phosphocholine + AH2 + O2 => 2-[(11R)-hydroxy-(5Z,8Z,12E,14Z)-eicosatetraenoyl]-sn-glycero-3-phosphocholine + A + H2O [RHEA:53676]
  (9Z,12Z)-octadecadienoate + AH2 + O2 => 9-hydroxy-(10E,12Z)-octadecadienoate + A + H2O [RHEA:50864]
  (9Z,12Z)-octadecadienoate + AH2 + O2 => 13-hydroxy-(9Z,11E)-octadecadienoate + A + H2O [RHEA:50860]
  (5Z,8Z,11Z,14Z)-eicosatetraenoate + AH2 + O2 => (15R)-hydroxy-(5Z,8Z,11Z,13E)-eicosatetraenoate + A + H2O [RHEA:50856]
  (5Z,8Z,11Z,14Z)-eicosatetraenoate + AH2 + O2 => (11R)-hydroxy-(5Z,8Z,12E,14Z)-eicosatetraenoate + A + H2O [RHEA:50852]
  (5Z,8Z,11Z,14Z,17Z)-eicosapentaenoate + AH2 + O2 => (11R)-hydroxy-(5Z,8Z,12E,14Z,17Z)-eicosapentaenoate + A + H2O [RHEA:50848]
  (5Z,8Z,11Z,14Z,17Z)-eicosapentaenoate + AH2 + O2 => (18S)-hydroxy-(5Z,8Z,11Z,14Z,16E)-eicosapentaenoate + A + H2O [RHEA:50200]
  (5Z,8Z,11Z,14Z,17Z)-eicosapentaenoate + AH2 + O2 => (18R)-hydroxy-(5Z,8Z,11Z,14Z,16E)-eicosapentaenoate + A + H2O [RHEA:48836]
  (5Z,8Z,11Z,14Z,17Z)-eicosapentaenoate + AH2 + O2 => (15R)-hydroxy-(5Z,8Z,11Z,13E,17Z)-eicosapentaenoate + A + H2O [RHEA:48840]
  (5Z,8Z,11Z,14Z,17Z)-eicosapentaenoate + AH2 + O2 => (15S)-hydroxy-(5Z,8Z,11Z,13E,17Z)-eicosapentaenoate + A + H2O [RHEA:50196]
  (7Z,10Z,13Z,16Z,19Z)-docosapentaenoate + AH2 + O2 => 13R-hydroxy-(7Z,10Z,14E,16Z,19Z)-docosapentaenoate + A + H2O [RHEA:48852]
  (4Z,7Z,10Z,13Z,16Z,19Z)-docosahexaenoate + AH2 + O2 => 13-hydroxy-(4Z,7Z,10Z,14E,16Z,19Z)-docosahexaenoate + A + H2O [RHEA:48820]
  (5S)-hydroxy-(6E,8Z,11Z,14Z)-eicosatetraenoate + AH2 + O2 => (5S,15R)-dihydroxy-(6E,8Z,11Z,13E)-eicosatetraenoate + A + H2O [RHEA:48812]
  (4Z,7Z,10Z,13Z,16Z,19Z)-docosahexaenoate + AH2 + O2 => 17R-hydroxy-(4Z,7Z,10Z,13Z,15E,19Z)-docosahexaenoate + A + H2O [RHEA:48816]
  (5S)-hydroxy-(6E,8Z,11Z,14Z)-eicosatetraenoate + AH2 + O2 => (5S,15S)-dihydroxy-(6E,8Z,11Z,13E)-eicosatetraenoate + A + H2O [RHEA:48808]
  (5S)-hydroxy-(6E,8Z,11Z,14Z)-eicosatetraenoate + AH2 + O2 => (5S,11R)-dihydroxy-(6E,8Z,12E,14Z)-eicosatetraenoate + A + H2O [RHEA:48804]
  2-(5Z,8Z,11Z,14Z-eicosatetraenoyl)-glycerol + 2 O2 => 2-glyceryl-prostaglandin G2 [RHEA:45288]
  2-glyceryl-prostaglandin G2 + AH2 => 2-glyceryl-prostaglandin H2 + A + H2O [RHEA:45292]
  (5Z,8Z,11Z,14Z)-eicosatetraenoate + O2 => (15R)-hydroperoxy-(5Z,8Z,11Z,13E)-eicosatetraenoate [RHEA:42284]
  (5Z,8Z,11Z,14Z)-eicosatetraenoate + O2 => 11R-hydroperoxy-(5Z,8Z,12E,14Z)-eicosatetraenoate [RHEA:42280]
  (9Z,12Z)-octadecadienoate + AH2 + O2 => (9R)-hydroxy-(10E,12Z)-octadecadienoate + A + H2O [RHEA:75447]
  (9Z,12Z)-octadecadienoate + AH2 + O2 => (9S)-hydroxy-(10E,12Z)-octadecadienoate + A + H2O [RHEA:75459]
  (9Z,12Z)-octadecadienoate + AH2 + O2 => (13S)-hydroxy-(9Z,11E)-octadecadienoate + A + H2O [RHEA:75451]
  (9Z,12Z)-octadecadienoate + AH2 + O2 => (13R)-hydroxy-(9Z,11E)-octadecadienoate + A + H2O [RHEA:75455]
  Cofactors: heme b
  Location: Microsome membrane; Peripheral membrane protein. Endoplasmic reticulum membrane; Peripheral membrane protein. Nucleus inner membrane; Peripheral membrane protein. Nucleus outer membrane; Peripheral membrane protein
  Evidence for the pathway: by similarity

Pathway: prostaglandin biosynthesis (lipid metabolism) in Oryctolagus cuniculus (Rabbit).
